Pathway figure: Mechanisms of Notch signaling silencing in AML
Paper: Notch signaling: switching an oncogene to a tumor suppressor. Camille Lobry, et al. Blood. 2014 Apr 17;123(16):2451-2459. PMC3990910, F3
Automatic matches of the figure's words to Homo sapiens gene names (unchecked): MAML1, MAML3, HES5, LFNG, NOTCH2

Caption: Mechanisms of Notch signaling silencing in AML. So far, 4 potential levels of silencing of Notch signaling have been identified: (1) AML-initiating cells may reside in niches not expressing Notch ligands; (2) Notch pathway genes might be mutated (so far, only MAML1 mutations have been identified); (3) Notch pathway genes might be epigenetically silenced (for example, HES5, LFNG, and MAML1 have been shown to be hypermethylated in IDH mutant patients; and (4) alternative splicing of Notch pathway genes might lead to expression of inactive isoforms (to date, mis- or alternative-splicing of NOTCH2 and RBP-Jκ have been identified in a large fraction of AML patients).
